Organism: Homo sapiens
Source: Phospho.ELM

Substrates and sites (4):
- MAP3K5 (mitogen-activated protein kinase kinase kinase 5): S83 SSSATRGRGSSVGGGSRRTTV; PMID 11154276
- XIAP (X-linked inhibitor of apoptosis): S87 DSAVGRHRKVSPNCRFINGFY; PMID 14645242
- ESR1 (estrogen receptor 1): S167 RRQGGRERLASTNDKGSMAME; PMID 11139588
- EZR (ezrin): T567 NMRQGRDKYKTLRQIRQGNTK; PMID 15531580

Kinase or kinase group: PKB beta
